sintGEM: Exchange and demand reactions
Organism: Sungouiella intermedia
251 reactions.

Boundary reactions, extracellular, leaves the system: (1->3)-beta-D-glucan; (R)-carnitine; (R)-lactate; (R)-mevalonate; (R)-pantothenate; (R,R)-2,3-butanediol; (S)-3-methyl-2-oxopentanoate; (S)-lactate; (S)-malate; 1-(sn-glycero-3-phospho)-1D-myo-inositol; 1-acylglycerophosphocholine; 2'-deoxyadenosine; 2'-deoxyguanosine; 2'-deoxyinosine; 2'-deoxyuridine; 2-isopropylmalate; 2-methylbutanal; 2-methylbutanol; 2-methylbutyl acetate; 2-oxoglutarate; 2-phenylethanol; 3-methylbutanal; 4-aminobenzoate; 5-aminolevulinate; 5-formyltetrahydrofolic acid; 7,8-diaminononanoate; 8-amino-7-oxononanoate; 9H-xanthine; acetaldehyde; acetate; adenine; adenosine 3',5'-bismonophosphate; adenosine; allantoate; allantoin; trehalose; alpha-D-glucosamine 6-phosphate; biotin; carbon dioxide; choline; citrate; cytidine; cytosine; D-arabinose; D-fructose; D-galactose; D-galacturonate; D-glucitol; D-mannose; D-ribose; D-xylose; decanoate; deoxycytidine; dTTP; episterol; ergosterol; ethanol; ethanolamine; ethyl acetate; fecosterol; FMN; folate; formate; fumarate; gamma-aminobutyrate; glutathione disulfide; glutathione; glycerol; L-glycine; glycolaldehyde; glyoxylate; guanine; guanosine; hexadecanal; hypoxanthine; indol-3-ylacetaldehyde; inosine; isoamyl acetate; isoamylol; isobutanol; isobutyl acetate; isobutyraldehyde; L-alanine; L-arabinitol; L-arabinose; L-arginine; L-asparagine; L-aspartate; L-cysteine; L-glucitol; L-glutamate; L-glutamine; L-histidine; L-homoserine; L-isoleucine; L-leucine; L-lysine; L-methionine; L-phenylalanine; L-proline; L-serine; L-sorbose; L-threonine; L-tryptophan; L-tyrosine; L-valine; lanosterol; laurate; maltose; myo-inositol; N,N'-diformyldityrosine; nicotinate; NMN; octanoate; ornithine; oxaloacetate; palmitate; palmitoleate; pectin; phenethyl acetate; phenylacetaldehyde; putrescine; pyridoxine; pyruvate; riboflavin; S-adenosyl-L-methionine; S-methyl-L-methionine; sn-glycero-3-phosphocholine; spermidine; spermine; stearate; succinate; sucrose; sulphite; taurine; TDP; thiamine; TMP; thymidine; tryptophol; uracil; urea; uridine; xanthosine; xylitol; zymosterol; 14-demethyllanosterol; ergosta-5,7,22,24(28)-tetraen-3beta-ol; butyrate; hexanoate.

Boundary reactions, extracellular, leaves the system: oleate; myristate; raffinose; melibiose; cysteamine; methanol; Ala-Gly; 3-oxalomalate(3-); 6-O-alpha-D-glucopyranosyl-D-fructofuranose; 5-dehydro-D-gluconate; D-tagatose; turanose; D-glucose 6-phosphate; alpha-maltotriose; D-glucose 1-phosphate; methyl alpha-D-glucopyranoside; D-Glucosamine; glycerone; Ala-Gln; Ala-Leu; Gly-Gln; Ala-His; Gly-Asn; Ala-Glu; Gly-Met; Ala-Asp; Gly-Glu; Ala-Thr; Met-Ala; L-citrulline; 2-aminobutanoate; choline phosphate; glycerol 1-phosphate; 2-phospho-D-glyceric acid; GMP; 3-phospho-serine; O-phosphonatooxy-D-serine(2-); diphosphate; triphosphate; phosphoenolpyruvate; N(omega)-phospho-L-arginine; carbamoyl phosphate; O-phosphoethanolamine; cysteamine S-phosphate; guanosine 2'-monophosphate; glycerol 2-phosphate(2-); 3'-GMP; 2-phosphoglycolate; 6-phospho-D-gluconate; D-mannose 6-phosphate; 2',3'-cyclic GMP; O(4)-phospho-L-tyrosine; O-phospho-L-threonine; 3-phosphonato-D-glycerate(3-); adenosine 2'-phosphate; 3'-AMP; 2',3'-cyclic AMP; D-mannose 1-phosphate; AMP; N(alpha)-acetyl-L-methionine; L-Methionine S-oxide; 3-sulfino-L-alanine; N-acetyl-L-cysteine; L-cysteate; 2-hydroxyethane-1-sulfonate; acetoacetate; N-acetyl-L-glutamate; UMP; CMP; thymidine 5'-monophosphate; thymidine 3'-monophosphate; cytidine 2'-phosphate; uridine 2'-phosphate; 3'-UMP; 2',3'-cyclic CMP; 2',3'-cyclic UMP; Mannitol; N-Acetyl-D-glucosamine; galactitol.

Boundary reactions, extracellular, both ways: ammonium; H+; iron(2+); phosphate; potassium; sodium; sulphate; H2O; chloride; Cu2(+); Mn(2+); Zn(2+); Mg(2+); Ca(2+).

Boundary reactions, extracellular, closed by default: bicarbonate; D-glucose.

Boundary reactions, extracellular, enters the system: oxygen; lactose.

Boundary reactions, cytoplasm, leaves the system: biomass.

Boundary reactions, cytoplasm, closed by default: lipid backbone; lipid chain.

Boundary reactions, cytoplasm, enters the system: cofactor.